Recent advances of non-coding RNAs in ovarian cancer prognosis and therapeutics
Recent advances of non-coding RNAs in ovarian cancer prognosis and therapeutics. Mengyu Chen, et al. Ther Adv Med Oncol. 2022;14:17588359221118010. PMC9379276, F2

The putative mechanism of ncRNAs regulates OC metastasis and chemoresistance via target genes and the related pathways. Altered expression of RNAs affects EMT, CSCs, neoangiogenesis, apoptosis pathway, cell cycle, drug efflux, and other biological functions of OC cells, leading to chemoresistance and metastasis.CSC, cancer stem cell; EMT, epithelial-to-mesenchymal transition; ncRNA, non-coding RNA; OC, ovarian cancer.

Possible Homo sapiens genes, matched automatically to the figure's text: ATOH7, ITK, SLC22A3, WARS1, TUBE1
